pikromycin synthase
Rhea reaction RHEA:40547

Enzyme classification: EC 1.14.15.33, pikromycin synthase
Equation: 10-deoxymethymycin + 4 reduced [2Fe-2S]-[ferredoxin] + 2 O2 + 4 H(+) = novamethymycin + 4 oxidized [2Fe-2S]-[ferredoxin] + 2 H2O
Left side:
- 10-deoxymethymycin [10-deoxymethymycin(1+)]: CHEBI:63307; formula C25H44NO6, charge 1; SMILES CC[C@H]1OC(=O)[C@H](C)[C@@H](O[C@@H]2O[C@H](C)C[C@H]([NH+](C)C)[C@H]2O)[C@@H](C)C[C@@H](C)C(=O)/C=C/[C@H]1C
- 4 x reduced [2Fe-2S]-[ferredoxin]: GENERIC:10001; reactive part [2Fe-2S](1+) (CHEBI:33738)
- 4 x H(+) [hydron]: CHEBI:15378; formula H, charge 1; SMILES [H+]
- 2 x O2 [dioxygen]: CHEBI:15379; formula O2, charge 0; SMILES O=O
Right side:
- novamethymycin [novamethymycin(1+)]: CHEBI:77354; formula C25H44NO8, charge 1; SMILES C[C@@H]1C[C@H]([NH+](C)C)[C@@H](O)[C@H](O[C@H]2[C@@H](C)C[C@@H](C)C(=O)/C=C/[C@](C)(O)[C@@H]([C@@H](C)O)OC(=O)[C@@H]2C)O1
- 4 x oxidized [2Fe-2S]-[ferredoxin]: GENERIC:10000; reactive part [2Fe-2S](2+) (CHEBI:33737)
- 2 x H2O [water]: CHEBI:15377; formula H2O, charge 0; SMILES O
Reaction SMILES (left to right): CC[C@H]1OC(=O)[C@H](C)[C@@H](O[C@@H]2O[C@H](C)C[C@H]([NH+](C)C)[C@H]2O)[C@@H](C)C[C@@H](C)C(=O)/C=C/[C@H]1C.S1[Fe]S[Fe+]1.S1[Fe]S[Fe+]1.S1[Fe]S[Fe+]1.S1[Fe]S[Fe+]1.O=O.O=O.[H+].[H+].[H+].[H+]>>C[C@@H]1C[C@H]([NH+](C)C)[C@@H](O)[C@H](O[C@H]2[C@@H](C)C[C@@H](C)C(=O)/C=C/[C@](C)(O)[C@@H]([C@@H](C)O)OC(=O)[C@@H]2C)O1.S1[Fe+]S[Fe+]1.S1[Fe+]S[Fe+]1.S1[Fe+]S[Fe+]1.S1[Fe+]S[Fe+]1.[H]O[H].[H]O[H]
Status: approved, chemically balanced.
Cross-references: KEGG R10628

Enzymes curated in Swiss-Prot (1 proteins, 1 organisms):
- Streptomyces venezuelae: pikC, Cytochrome P450 monooxygenase PikC (O87605; experimental; PMID:16825192, PMID:19124459, PMID:19833867, PMID:24627965, PMID:9778370, PMID:9831532)

Literature: PMID:11720530, PMID:16825192, PMID:19124459, PMID:9831532
